Complex: CD17-ITGAM-ITGB2 complex
Species: Homo sapiens
Database: CORUM
Functions: neutrophil activation; membrane raft
Cell line: Neutrophils
Purification: surface plasmon resonance; confocal microscopy
Reference: PMID 21193407

Subunits (3):
- CD177 (CD177 molecule): CD177 antigen
- ITGAM (integrin subunit alpha M): Integrin alpha-M
- ITGB2 (integrin subunit beta 2): Integrin beta-2
